A KEGG ortholog group

## Diseases
  Weiss-Kruszka syndrome (H02465)

## Functional classification
  KEGG Orthology (KO) > Brite Hierarchies > Protein families: genetic information processing > Transcription factors
  Transcription factors > Eukaryotic type > Zinc finger > Cys2His2 others

This ortholog is zinc finger protein 462.
KEGG ortholog K24853
Symbol: ZNF462

## Genes in model organisms
  Homo sapiens (human): ZNF462
  Mus musculus (house mouse): Zfp462
  Rattus norvegicus (rat): Zfp462
  Danio rerio (zebrafish): znf462

## References
  Chang YS et al. Graded expression of Zfp462 in the embryonic mouse cerebral cortex. Gene Expr Patterns 7:405-12 (2007) doi:10.1016/j.modgep.2006.11.009
